3-O-beta-L-arabinopyranosyl-alpha-L-arabinofuranosidase
KEGG ortholog K28752
EC: 3.2.1.223

## Functional classification
  KEGG Orthology (KO) > Not Included in Pathway or Brite > Unclassified: metabolism > Enzymes with EC numbers
  Enzymes > 3. Hydrolases > 3.2  Glycosylases > 3.2.1  Glycosidases, i.e. enzymes that hydrolyse O- and S-glycosyl compounds > 3.2.1.223  arabinogalactan exo alpha-(1,3)-beta-L-arabinopyranosyl-(1->3)-L-arabinofuranosidase (non-reducing end)

## References
  Sasaki Y et al. Assimilation of arabinogalactan side chains with novel 3-O-beta-L-arabinopyranosyl-alpha-L-arabinofuranosidase in Bifidobacterium pseudocatenulatum. Microbiome Res Rep 2:12 (2023) PMID:38047276
